Fusarinine C
KEGG compound C23202
Also called: Fusigen

Properties
  Formula: C33H51N6O12. Fe
  Exact mass: 779.2914
  Mol weight: 779.64

Pathways
  Biosynthesis of various siderophores (map00975)
  Metabolic pathways (map01100)
  Biosynthesis of secondary metabolites (map01110)

Modules
  Fusarinine C biosynthesis, ornithine => fusarinine C (M01071)

Classification
  Secondary metabolites in pathway maps [br08011.html] > Biosynthetic pathways and modules of secondary metabolites

Cross-references
  CAS: 19624-79-4
  PubChem: 530846649
